# Disperse Blue 1
KEGG compound C19236
Also called: 1,4,5,8-Tetraamino-9,10-anthracenedione

[Properties]
  Formula: C14H12N4O2
  Exact mass: 268.0960
  Mol weight: 268.27

[Cross-references]
  CAS: 2475-45-8
  PubChem: 124489908
  ChEBI: 82325
